Reduction, Cholesterol transport in mitochondria leads to Reduction, Testosterone synthesis in Leydig cells
Key event relationship 438, AOP-Wiki
Upstream event: Reduction, Cholesterol transport in mitochondria
Downstream event: Reduction, Testosterone synthesis in Leydig cells

Taxa (evidence): mice (moderate), rat (high), human (low)

Part of:
- PPARα activation in utero leading to impaired fertility in males (AOP 18)
- PPARα activation leading to impaired fertility in adult male rodents (AOP 51)

Description:
Production of steroid hormones depends on the availability of cholesterol in the mitochondrial matrix. A decreased amount of cholesterol inside the mitochondria (e. g by decreased expression of enzymes that transport cholesterol like StAR or TSOP) means diminished substrate for hormone (testosterone) production in testes.

Biological plausibility:
Steroid hormones play a critical role in sexual development, homeostasis, stress-responses, carbohydrate metabolism, tumor growth, and reproduction. These hormones are primarily produced in specialized steroidogenic tissues and are synthesized from a common precursor, cholesterol. Mitochondria are a key control point for the regulation of steroid hormone biosynthesis. The first and rate-limiting step in steroidogenesis is the transfer of cholesterol from the outer mitochondrial membrane to the inner mitochondrial membrane, a process dependent on the action of StAR (Stocco, 2001) and the subsequent transport across the inner mitochondrial space into the steroidogenic pathway, which is executed by TSPO (Hauet et al., 2005). Testosterone production by Leydig cells is primarily under the control of luteinizing hormone (LH). Stimulation of the Leydig cells results in the activation of StAR transcription and translation, which facilitates the transfer of cholesterol into the mitochondrial matrix to cholesterol side-chain cleavage cytochrome P450 (P450scc, CYP11A), which converts cholesterol to pregnenolone. Pregnenolone diffuses to the smooth endoplasmic reticulum where it is further metabolized to testosterone via the actions of 3β-hydroxysteroid dehydrogenase Δ5-Δ4-isomerase (3β-HSD), 17α-hydroxylase/C17-20 lyase (P450c17, CYP17), and 17β-hydroxysteroid dehydrogenase type III (17HSD3). For review see (Payne & Hales, 2013). Decreased expression of genes that are responsible for cholesterol transport and steroidogenic enzyme activities in the Leydig cell leads to decreased testosterone production.

Empirical evidence:
There is evidence from experimental work that demonstrates a coordinated reduction in the expression of key genes and proteins that are involved in cholesterol transport and steroidogenesis, together with a corresponding reduction in testosterone in testes. For details see Table 1. Foetal Leydig cells exhibit a high rate of lipid metabolism, which is required for both synthesizing and importing the testosterone precursor cholesterol. Upon exposure to some chemicals mRNA expression of genes in these pathways are profoundly reduced e.g. following 500mg/kg phthalate (DBP) exposure (Johnson, McDowell, Viereck, & Xia, 2011), (Thompson et al., 2005). Additionally, after phthalate exposure testis cholesterol and cholesterol-containing lipid droplets in foetal Leydig cells are also reduced (Barlow et al., 2003), (Johnson et al., 2011), (Lehmann, Phillips, Sar, Foster, & Gaido, 2004).
| | | KE: Cholesterol transport, reduction | KE: Testosterone production/levels, reduction
Compound | Species | Effect level | Translator protein (TSPO), decrease; Steroidogenic acute regulatory protein (StAR) decrease |
Phthalate (DBP) | rat | LOEL=500 mg/kg/day | mRNA StAR decrease (by ~34%)(Barlow et al., 2003) |
Phthalate (BBP, DPeP, DEHP, DHP, DiHeP, DCHP, DINP DHeP) | rat | | |
Phthalate (DBP, DEHP, BBP) | Rat | LOEL=750 mg/kg/day (GD14-18) | | testosterone production, reduction ex vivo fetal testes examined on GD18 (Wilson et al., 2004)
| | | |
Phthalate (DBP) | rat | LOEL=500 mg/kg/day | reduced Leydig cell lipid content(Barlow et al., 2003) |
Phthalate (DBP) | rat | LOEL=500 mg/kg/day GD 12 -20, examinations on GD20 | total cholesterol levels, reduction | intratesticular testosterone levels, reduction (by nearly 90%)(Johnson et al., 2011)
Phthalate (DBP) | rat | LOEL=500 mg/kg/day (GD12-19) | decrease uptake of cholesterol Leydig cell mitochondria gd 19 | testosterone production, reduction ex vivo (Thompson, Ross, & Gaido, 2004)
Phthalate (DEHP) | mouse | LOEL=1 g/kg/day | reduced TSPO mRNA | testosterone levels, reduction (Gazouli, 2002)
Phthalate (DEHP) | rat | LOEL=300 mg/ kg/day | dose-dependently reduced StAR, TSOP mRNA (GD 21 testes), also on protein levels in Leydig cells (Borch, Metzdorff, Vinggaard, Brokken, & Dalgaard, 2006) |
Phthalate (DEHP) | rat | LOEL=300 mg/kg/day | | testosterone production, reduction (ex vivo) testosterone levels, reduction (Borch et al., 2006), (Borch, Ladefoged, Hass, & Vinggaard, 2004)
Phthalate (MEHP) | mouse | LOEC=100 μM | reduced TSPO mRNA levels by 50%, binding sites decreased by 50% no effect on receptor affinity inhibited the transfer or loading of cholesterol to the inner mitochondrial membrane P450scc. (Gazouli, 2002) |
Phthalate (MEHP) | rat | IC50 =100 μM | inhibited formation of progesterone (Gazouli, 2002) |
Phthalate (MEHP) | rat | LOEC=250 μM | cholesterol transport, decrease (into the mitochondria of immature and adult Leydig cells) | Testosterone, reduction by approximately 60%, in vitro ( immature and adult Leydig cells) (Svechnikov, Svechnikova, & Söder, 2008)
Phthalate (DEHP) | rat | LOEL=750 mg/kg/day | | testosterone production reduction, testosterone levels, reduction (testicular and whole-body T levels in fetal and neonatal male rats from GD 17 to PND 2. (Parks, 2000)
Phthalate (MEHP) | rat | LOEC=1 μM | | testosterone production, reduction dose-dependent (Chauvigné et al., 2011)
Perfluorooctanoic acid (PFOA) | mouse | LOEL=5mg/kg/day | | plasma testosterone, reduction (by 37%)(Li et al., 2011)
WY-14,643 | mouse | LOEC=50 mg/kg/day | reduced TSPO mRNA | Serum testosterone levels, reduction (Gazouli, 2002)
WY-14,643 | rat | | | No decrease of testosterone ( ex vivo), (Furr, Lambright, Wilson, Foster, & Gray, 2014)
WY-14,643 | mouse | LOEC=100 μM | Inhibited progesterone synthesis (Gazouli, 2002) |
Bezafibrate | mouse | IC50=100 μM | a dose-dependent 10–95% inhibition of the progesterone synthesis at 24 or 72 h inhibited the transfer or loading of cholesterol to the inner mitochondrial membrane P450scc. At 100 μM binding sites of TSPO decreased IC50 of approximately 100 μM decrease TSPO levels by 60% at 100 μM (Gazouli, 2002) |
Bezafibrate | rat | IC50 = 30 μM | inhibited formation of progesterone (Gazouli, 2002) |
Bezafibrate | rat | IC50 ~10−4 μM | | testosterone production, reduction (Gazouli, 2002)
Phthalate (DiBP) | rat | GD 19 -21 | reduced StAR, (Boberg et al., 2008) | testicular testosterone production and testicular testosterone levels, (Boberg et al., 2008)
Table 1. Summary table of empirical support for this KER. IC50 half maximal inhibitory concentration, LOEC-lowest effect concentration, LOEL- lowest observed effect level, Dibutyl phthalate (DBP), diisobutyl phthalate (DiBP), Bis(2-ethylhexyl) phthalate (DEHP), Dibutyl phthalate (DBP), Bezafibrate and WY-14,643 are PPARα ligands, n.a - not available

Uncertainties and inconsistencies:
Thompson et al investigated time course effects of phthalate on steroidogenesis gene expression and testosterone concentration. The study showed diminished concentration testosterone concentration in the foetal testis by 50% within 1h of treatment with phthalate (DBP). Surprisingly, the diminution in testosterone concentration preceded any alteration in expression of genes in the steroidogenesis pathway. Star mRNA was significantly diminished 2 h after DBP exposure, but Cyp11a1, Cyp17a1, and Scarb1 did not show a significant decrease in expression until 6 h after DBP exposure (Thompson et al., 2005). In utero exposure of rats to PFOA 20 mg/kg did not cause any effect on fetal testosterone (Boberg et.al. 2008) although in mice (adult) the decrease level of testosterone was observed. Testosterone production may also be diminished due to reduction/inhibition of other genes involved in steroidogenesis (e.g. P450scc, Cyp17a1) (Thompson et al., 2004), (Boberg et al., 2008), (Chauvigné et al., 2009), (Chauvigné et al., 2011).

Taxonomic applicability:
See Table 1.

References:
Barlow, N. J., Phillips, S. L., Wallace, D. G., Sar, M., Gaido, K. W., & Foster, P. M. D. (2003). Quantitative changes in gene expression in fetal rat testes following exposure to di(n-butyl) phthalate. Toxicological Sciences : An Official Journal of the Society of Toxicology, 73(2), 431–41. doi:10.1093/toxsci/kfg087
Boberg, J., Metzdorff, S., Wortziger, R., Axelstad, M., Brokken, L., Vinggaard, A. M., … Nellemann, C. (2008). Impact of diisobutyl phthalate and other PPAR agonists on steroidogenesis and plasma insulin and leptin levels in fetal rats. Toxicology, 250(2-3), 75–81. doi:10.1016/j.tox.2008.05.020
Borch, J., Ladefoged, O., Hass, U., & Vinggaard, A. M. (2004). Steroidogenesis in fetal male rats is reduced by DEHP and DINP, but endocrine effects of DEHP are not modulated by DEHA in fetal, prepubertal and adult male rats. Reproductive Toxicology (Elmsford, N.Y.), 18(1), 53–61. doi:10.1016/j.reprotox.2003.10.011
Borch, J., Metzdorff, S. B., Vinggaard, A. M., Brokken, L., & Dalgaard, M. (2006). Mechanisms underlying the anti-androgenic effects of diethylhexyl phthalate in fetal rat testis. Toxicology, 223(1-2), 144–55. doi:10.1016/j.tox.2006.03.015
Chauvigné, F., Plummer, S., Lesné, L., Cravedi, J.-P., Dejucq-Rainsford, N., Fostier, A., & Jégou, B. (2011). Mono-(2-ethylhexyl) phthalate directly alters the expression of Leydig cell genes and CYP17 lyase activity in cultured rat fetal testis. PloS One, 6(11), e27172. doi:10.1371/journal.pone.0027172
Furr, J. R., Lambright, C. S., Wilson, V. S., Foster, P. M., & Gray, L. E. (2014). A short-term in vivo screen using fetal testosterone production, a key event in the phthalate adverse outcome pathway, to predict disruption of sexual differentiation. Toxicological Sciences : An Official Journal of the Society of Toxicology, 140(2), 403–24. doi:10.1093/toxsci/kfu081
Gazouli, M. (2002). Effect of Peroxisome Proliferators on Leydig Cell Peripheral-Type Benzodiazepine Receptor Gene Expression, Hormone-Stimulated Cholesterol Transport, and Steroidogenesis: Role of the Peroxisome Proliferator-Activator Receptor . Endocrinology, 143(7), 2571–2583. doi:10.1210/en.143.7.2571
Hauet, T., Yao, Z.-X., Bose, H. S., Wall, C. T., Han, Z., Li, W., … Papadopoulos, V. (2005). Peripheral-type benzodiazepine receptor-mediated action of steroidogenic acute regulatory protein on cholesterol entry into leydig cell mitochondria. Molecular Endocrinology (Baltimore, Md.), 19(2), 540–54. doi:10.1210/me.2004-0307
Johnson, K. J., McDowell, E. N., Viereck, M. P., & Xia, J. Q. (2011). Species-specific dibutyl phthalate fetal testis endocrine disruption correlates with inhibition of SREBP2-dependent gene expression pathways. Toxicological Sciences : An Official Journal of the Society of Toxicology, 120(2), 460–74. doi:10.1093/toxsci/kfr020
Lehmann, K. P., Phillips, S., Sar, M., Foster, P. M. D., & Gaido, K. W. (2004). Dose-dependent alterations in gene expression and testosterone synthesis in the fetal testes of male rats exposed to di (n-butyl) phthalate. Toxicological Sciences : An Official Journal of the Society of Toxicology, 81(1), 60–8. doi:10.1093/toxsci/kfh169
Li, Y., Ramdhan, D. H., Naito, H., Yamagishi, N., Ito, Y., Hayashi, Y., … Nakajima, T. (2011). Ammonium perfluorooctanoate may cause testosterone reduction by adversely affecting testis in relation to PPARα. Toxicology Letters, 205(3), 265–72. doi:10.1016/j.toxlet.2011.06.015 Miller, W. L. (2007). Steroidogenic acute regulatory protein (StAR), a novel mitochondrial cholesterol transporter. Biochimica et Biophysica Acta, 1771(6), 663–76. doi:10.1016/j.bbalip.2007.02.012
Parks, L. G. (2000). The Plasticizer Diethylhexyl Phthalate Induces Malformations by Decreasing Fetal Testosterone Synthesis during Sexual Differentiation in the Male Rat. Toxicological Sciences, 58(2), 339–349. doi:10.1093/toxsci/58.2.339
Payne, A. H., & Hales, D. B. (2013). Overview of Steroidogenic Enzymes in the Pathway from Cholesterol to Active Steroid Hormones. Endocrine Reviews. Stocco, D. M. (2001). StAR protein and the regulation of steroid hormone biosynthesis. Annual Review of Physiology, 63, 193–213. doi:10.1146/annurev.physiol.63.1.193
Svechnikov, K., Svechnikova, I., & Söder, O. (2008). Inhibitory effects of mono-ethylhexyl phthalate on steroidogenesis in immature and adult rat Leydig cells in vitro. Reproductive Toxicology (Elmsford, N.Y.), 25(4), 485–90. doi:10.1016/j.reprotox.2008.05.057
Thompson, C. J., Ross, S. M., & Gaido, K. W. (2004). Di(n-butyl) phthalate impairs cholesterol transport and steroidogenesis in the fetal rat testis through a rapid and reversible mechanism. Endocrinology, 145(3), 1227–37. doi:10.1210/en.2003-1475
Thompson, C. J., Ross, S. M., Hensley, J., Liu, K., Heinze, S. C., Young, S. S., & Gaido, K. W. (2005). Differential steroidogenic gene expression in the fetal adrenal gland versus the testis and rapid and dynamic response of the fetal testis to di(n-butyl) phthalate. Biology of Reproduction, 73(5), 908–17. doi:10.1095/biolreprod.105.042382
Wilson, V. S., Lambright, C., Furr, J., Ostby, J., Wood, C., Held, G., & Gray, L. E. (2004). Phthalate ester-induced gubernacular lesions are associated with reduced insl3 gene expression in the fetal rat testis. Toxicology Letters, 146(3), 207–15.